Relations between molecules in a Homo sapiens pathway from INOH.
These relations were computed from reaction records, so a cited paper may support only one of the underlying steps. Where INOH names a whole class, such as kinases, every member is listed, tested or not.

Reduced thioredoxin is consumed under control of RRM1, RRM2.
Each of Sulfuric acid, 5'-adenylyl sulfate is consumed under control of PAPSS1, PAPSS2.
Allantoic acid is consumed under control of ALLC.
Xanthine is consumed under control of XDH.
Each of Phosphoenol-pyruvic acid, dADP, dGDP is consumed under control of PKLR, PKM.
Each of 5'-Phospho-ribosyl-N-formyl-glycinamidine, glycine, N(1)-(5-phospho-D-ribosyl)glycinamide, 5-phospho-beta-D-ribosylamine is consumed under control of GART.
XTP is consumed under control of ITPA [PMID 11278832].
water is consumed under control of CANT1 [PMID 12234496, 12600208]; ENTPD1 [PMID 8529670, 8955160, 9676430]; ENTPD2, ENTPD3, ENTPD5, ENTPD6 [PMID 8955160, 9676430]; ENTPD4; ITPA [PMID 10727395].
ATP is consumed under control of ADCY1, ADCY10, ADCY2, ADCY3, ADCY4, ADCY6, ADCY7, ADCY8, ADCY9 [PMID 7814360, 12834807, 14734786]; ADCY5 [PMID 7814360, 12834807, 14734786, 15521361]; CANT1, ENTPD1, ENTPD2, ENTPD3.
10-formyltetrahydrofolic acid is consumed under control of ATIC, GART.
5'-xanthylic acid is consumed under control of GMPS, NT5C, NT5C1B, NT5C2, NT5C3A, NT5E, NT5M.
P(1),P(4)-bis(5'-guanosyl) tetraphosphate is consumed under control of NUDT2 [PMID 7487923, 15596429].
GTP is consumed under control of ADCY1, ADCY10, ADCY2, ADCY3, ADCY4, ADCY5, ADCY6, ADCY7, ADCY8, ADCY9, CANT1, ENTPD1, ENTPD3, GUCY1A2, GUCY1B2, GUCY2C, ITPA, NPR1, NPR2; GUCY1A1, GUCY1B1 [PMID 22171090]; GUCY2D, GUCY2F [PMID 9571173].
adenosine 5'-monophosphate is consumed under control of AMPD1, AMPD2, AMPD3 [PMID 1400401, 2345176]; NT5C1B, NT5E; NT5C2 [PMID 692402, 6778226, 11133996]; NT5C, NT5C3A, NT5M [PMID 692402, 6778226].
ITP is consumed under control of CANT1, ENTPD1, ENTPD3, ITPA.
Each of 2'-deoxyguanosine 5'-monophosphate, 2'-deoxyadenosine 5'-monophosphate is consumed under control of NT5C, NT5C1B, NT5C2, NT5C3A, NT5E, NT5M.
guanine is consumed under control of GDA [PMID 2372926, 3966794, 10075721, 19470646].
adenosine is consumed under control of ADA [PMID 2166947, 2783588, 3182793, 6947796, 12381379, 15016824 and 2 more]; ADK [PMID 227870, 970863, 2999129, 6281270, 9843365].
3',5'-cyclic GMP is consumed under control of PDE10A [PMID 8557689, 10373451, 17307970]; PDE1A, PDE1B, PDE2A, PDE5A [PMID 8557689, 17307970]; PDE1C, PDE3A, PDE3B, PDE4A, PDE4B, PDE4C, PDE4D, PDE6D, PDE7A, PDE7B, PDE8A, PDE8B; PDE6A, PDE6B, PDE6G [PMID 1720239, 1722240, 2155175, 2161380, 2473195, 2835761 and 8 more]; PDE6C, PDE6H [PMID 15790924]; PDE9A [PMID 8557689, 9624146, 17307970].
Each of dGTP, dITP is consumed under control of ITPA.
ADP is consumed under control of CANT1, PKLR, PKM; ENTPD1, ENTPD3 [PMID 8955160, 9676430]; RRM1, RRM2 [PMID 14729598].
ADP-D-ribose is consumed under control of NUDT5, NUDT9.
L-aspartic acid is consumed under control of ADSS1, ADSS2, PAICS.
5-O-phosphono-alpha-D-ribofuranosyl diphosphate is consumed under control of PPAT.
IMP is consumed under control of ADSS1, ADSS2, IMPDH1, IMPDH2, NT5C, NT5C1B, NT5C2, NT5C3A, NT5E, NT5M.
2'-deoxyadenosine is consumed under control of ADA [PMID 2166947, 2783588, 3182793, 6947796, 12381379, 15016824].
guanosine 5'-monophosphate is consumed under control of GMPR, GMPR2, NT5C, NT5C1B, NT5C2, NT5C3A, NT5E, NT5M.
3',5'-cyclic AMP is consumed under control of PDE10A [PMID 10373451]; PDE1A, PDE1B, PDE1C, PDE2A, PDE3A, PDE3B, PDE4A, PDE4B, PDE4C, PDE4D, PDE5A, PDE6A, PDE6B, PDE6C, PDE6D, PDE6G, PDE6H; PDE7A [PMID 10618442, 10814504]; PDE7B [PMID 10618442, 10814504, 10872825]; PDE8A [PMID 12681444]; PDE8B [PMID 9784418, 12681444]; PDE9A [PMID 9624146].
Each of GDP, IDP is consumed under control of CANT1, ENTPD1, ENTPD3, ENTPD4, ENTPD5, ENTPD6.
L-glutamine is consumed under control of GMPS, PFAS; PPAT [PMID 8106516, 8380692, 9108165].
N(2)-formyl-N(1)-(5-phospho-D-ribosyl)glycinamide is consumed under control of PFAS.
AICA ribonucleotide is consumed under control of ATIC.
P(1),P(4)-bis(5'-xanthosyl) tetraphosphate is consumed under control of NUDT2.
5-amino-1-(5-phospho-D-ribosyl)imidazole-4-carboxylic acid is consumed under control of PAICS.
Reduced thioredoxin is used to produce dADP, dGDP, thioredoxin disulfide.
Sulfuric acid is used to produce 5'-adenylyl sulfate.
Allantoic acid is used to produce (-)-ureidoglycolic acid, urea.
Xanthine is used to produce 7,9-dihydro-1H-purine-2,6,8(3H)-trione, hydrogen peroxide.
Phosphoenol-pyruvic acid is used to produce ATP, Pyruvic acid, dATP, dGTP.
5'-Phospho-ribosyl-N-formyl-glycinamidine is used to produce 5-amino-1-(5-phospho-beta-D-ribosyl)imidazole.
XTP is used to produce 5'-xanthylic acid.
water is used to produce ADP, GDP, Orthophosphate, guanosine 5'-monophosphate.
ATP is used to produce ADP, Orthophosphate; 3',5'-cyclic AMP [PMID 6285339, 7814360, 12724328, 12834807, 14734786, 15521361].
Each of glycine, 5-phospho-beta-D-ribosylamine is used to produce N(1)-(5-phospho-D-ribosyl)glycinamide.
10-formyltetrahydrofolic acid is used to produce 5-formamido-1-(5-phospho-D-ribosyl)imidazole-4-carboxamide, L-Tetrahydro-folic acid, N(2)-formyl-N(1)-(5-phospho-D-ribosyl)glycinamide.
5'-xanthylic acid is used to produce L-glutamic acid, adenosine 5'-monophosphate, guanosine 5'-monophosphate, xanthosine.
Each of P(1),P(4)-bis(5'-guanosyl) tetraphosphate, 3',5'-cyclic GMP, GDP is used to produce guanosine 5'-monophosphate.
GTP is used to produce Orthophosphate, guanosine 5'-monophosphate; 3',5'-cyclic GMP [PMID 9571173]; GDP [PMID 8774883, 11604548, 15780592, 17097148, 17604717, 18466115 and 2 more].
adenosine 5'-monophosphate is used to produce IMP, ammonia; adenosine [PMID 1550832, 11133996, 14578500].
ITP is used to produce IDP, IMP.
dADP is used to produce Pyruvic acid, dATP.
2'-deoxyguanosine 5'-monophosphate is used to produce 2'-deoxyguanosine.
guanine is used to produce Xanthine, ammonia.
adenosine is used to produce adenosine 5'-monophosphate [PMID 16816105]; ammonia [PMID 15926889, 20147294]; inosine [PMID 3182793, 12381379, 15016824, 15926889, 20147294].
dGTP is used to produce 2'-deoxyguanosine 5'-monophosphate.
ADP is used to produce ATP, Pyruvic acid, dADP; adenosine 5'-monophosphate [PMID 195572, 8843353, 8955160, 9434148, 9676430, 11278936 and 1 more]; thioredoxin disulfide [PMID 14729598].
ADP-D-ribose is used to produce D-Ribose 5-phosphate, adenosine 5'-monophosphate.
L-aspartic acid is used to produce N(6)-(1,2-dicarboxyethyl)-AMP, SAICAR.
5-O-phosphono-alpha-D-ribofuranosyl diphosphate is used to produce 5-phospho-beta-D-ribosylamine, L-glutamic acid.
IMP is used to produce 5'-xanthylic acid, N(6)-(1,2-dicarboxyethyl)-AMP, inosine.
2'-deoxyadenosine is used to produce ammonia; 2'-deoxyinosine [PMID 3182793, 12381379, 15016824].
guanosine 5'-monophosphate is used to produce IMP, ammonia, guanosine.
3',5'-cyclic AMP is used to produce adenosine 5'-monophosphate.
5'-adenylyl sulfate is used to produce 3'-phospho-5'-adenylyl sulfate.
2'-deoxyadenosine 5'-monophosphate is used to produce 2'-deoxyadenosine.
IDP is used to produce IMP.
L-glutamine is used to produce 5'-Phospho-ribosyl-N-formyl-glycinamidine, 5-phospho-beta-D-ribosylamine, L-glutamic acid, guanosine 5'-monophosphate; adenosine 5'-monophosphate [PMID 911815, 1874447, 1998498, 2176490, 2564390, 2785919 and 25 more].
N(2)-formyl-N(1)-(5-phospho-D-ribosyl)glycinamide is used to produce 5'-Phospho-ribosyl-N-formyl-glycinamidine, L-glutamic acid.
N(1)-(5-phospho-D-ribosyl)glycinamide is used to produce L-Tetrahydro-folic acid, N(2)-formyl-N(1)-(5-phospho-D-ribosyl)glycinamide.
AICA ribonucleotide is used to produce 5-formamido-1-(5-phospho-D-ribosyl)imidazole-4-carboxamide, L-Tetrahydro-folic acid.
P(1),P(4)-bis(5'-xanthosyl) tetraphosphate is used to produce 5'-xanthylic acid, XTP.
5-amino-1-(5-phospho-D-ribosyl)imidazole-4-carboxylic acid is used to produce SAICAR.
dITP is used to produce 2'-deoxyinosine-5'-monophosphate.
dGDP is used to produce Pyruvic acid, dGTP.
ADA controls production of ammonia; inosine [PMID 3182793, 6947796, 12381379, 15016824, 16221767]; 2'-deoxyinosine [PMID 3182793, 6947796, 12381379, 15016824].
Each of ADCY1, ADCY10, ADCY2, ADCY3, ADCY4, ADCY6, ADCY7, ADCY8, ADCY9 controls production of 3',5'-cyclic GMP; 3',5'-cyclic AMP [PMID 7814360, 12834807, 14734786].
ADCY5 controls production of 3',5'-cyclic GMP; 3',5'-cyclic AMP [PMID 7814360, 12834807, 14734786, 15521361].
ADK controls production of adenosine 5'-monophosphate.
Each of ADSS1, ADSS2 controls production of N(6)-(1,2-dicarboxyethyl)-AMP.
ALLC controls production of (-)-ureidoglycolic acid, urea.
Each of AMPD1, AMPD2, AMPD3, GMPR, GMPR2 controls production of IMP, ammonia.
ATIC controls production of 5-formamido-1-(5-phospho-D-ribosyl)imidazole-4-carboxamide, L-Tetrahydro-folic acid.
CANT1 controls production of ADP, GDP, IDP, IMP, Orthophosphate, adenosine 5'-monophosphate, guanosine 5'-monophosphate.
Each of ENTPD1, ENTPD3 controls production of ADP, GDP, IDP, IMP, Orthophosphate, guanosine 5'-monophosphate; adenosine 5'-monophosphate [PMID 8955160, 9676430].
ENTPD2 controls production of ADP, Orthophosphate.
Each of ENTPD4, ENTPD5, ENTPD6 controls production of IMP, guanosine 5'-monophosphate.
GART controls production of 5-amino-1-(5-phospho-beta-D-ribosyl)imidazole, L-Tetrahydro-folic acid, N(1)-(5-phospho-D-ribosyl)glycinamide, N(2)-formyl-N(1)-(5-phospho-D-ribosyl)glycinamide.
GDA controls production of Xanthine, ammonia.
GMPS controls production of L-glutamic acid, guanosine 5'-monophosphate; adenosine 5'-monophosphate [PMID 4073493].
GUCY1A1 controls production of 3',5'-cyclic GMP [PMID 1356371, 7777544, 7983048, 9119368, 10037746, 19089323 and 3 more].
Each of GUCY1A2, GUCY1B2 controls production of 3',5'-cyclic GMP [PMID 1356371, 7777544, 7983048, 9119368, 10037746, 19089323].
GUCY1B1 controls production of 3',5'-cyclic GMP [PMID 1356371, 7777544, 7983048, 9119368, 10037746, 19089323 and 1 more].
Each of GUCY2C, NPR1, NPR2 controls production of 3',5'-cyclic GMP.
Each of GUCY2D, GUCY2F controls production of 3',5'-cyclic GMP [PMID 1356371, 7777544, 7983048, 9119368, 9571173, 10037746 and 1 more].
Each of IMPDH1, IMPDH2 controls production of 5'-xanthylic acid.
ITPA controls production of 2'-deoxyguanosine 5'-monophosphate, 2'-deoxyinosine-5'-monophosphate, 5'-xanthylic acid, IMP, guanosine 5'-monophosphate.
NT5C controls production of 2'-deoxyadenosine, adenosine, xanthosine; guanosine, inosine [PMID 2157703, 2848805, 10681516, 10766785, 11083867, 12947102 and 1 more]; 2'-deoxyguanosine [PMID 2157703, 2848805, 10681516, 10766785, 10899995, 11083867 and 2 more].
NT5C1B controls production of adenosine [PMID 11690631, 12750059]; 2'-deoxyadenosine, 2'-deoxyguanosine, guanosine, inosine, xanthosine.
NT5C2 controls production of adenosine [PMID 11133996]; guanosine [PMID 2157703, 2848805, 8450671, 10681516, 10766785, 11083867 and 2 more]; 2'-deoxyguanosine [PMID 2157703, 2848805, 10681516, 10766785, 10899995, 11083867 and 2 more]; 2'-deoxyadenosine [PMID 8450671]; inosine [PMID 1383219, 2157703, 2159925, 2549385, 2848805, 10681516 and 7 more]; xanthosine [PMID 2848805, 15699053].
Each of NT5C3A, NT5M controls production of 2'-deoxyadenosine, 2'-deoxyguanosine, adenosine, guanosine, inosine, xanthosine.
NT5E controls production of 2'-deoxyadenosine, adenosine, guanosine, inosine [PMID 1637327, 2129526, 3036115]; 2'-deoxyguanosine, xanthosine.
NUDT2 controls production of 5'-xanthylic acid, XTP, guanosine 5'-monophosphate.
NUDT5 controls production of D-Ribose 5-phosphate [PMID 27257257]; adenosine 5'-monophosphate [PMID 10567213, 10722730, 12717453].
NUDT9 controls production of D-Ribose 5-phosphate, adenosine 5'-monophosphate.
PAICS controls production of SAICAR.
Each of PAPSS1, PAPSS2 controls production of 3'-phospho-5'-adenylyl sulfate, 5'-adenylyl sulfate.
Each of PDE10A, PDE1B, PDE1C, PDE3A, PDE4A, PDE4B, PDE4D, PDE7B, PDE8B controls production of adenosine 5'-monophosphate [PMID 8884271, 9210593, 9419816, 10725373, 10872825, 10906126 and 13 more]; guanosine 5'-monophosphate.
Each of PDE1A, PDE2A, PDE3B, PDE4C, PDE5A, PDE6A, PDE6B, PDE6C, PDE6D, PDE6G, PDE6H, PDE7A, PDE8A, PDE9A controls production of adenosine 5'-monophosphate, guanosine 5'-monophosphate.
PFAS controls production of 5'-Phospho-ribosyl-N-formyl-glycinamidine, L-glutamic acid.
Each of PKLR, PKM controls production of ATP, Pyruvic acid, dATP, dGTP.
PPAT controls production of 5-phospho-beta-D-ribosylamine, L-glutamic acid.
Each of RRM1, RRM2 controls production of dADP, dGDP; thioredoxin disulfide [PMID 14729598].
XDH controls production of hydrogen peroxide [PMID 6094556, 8670112, 12637268, 17301077, 18538891, 18538892 and 1 more]; 7,9-dihydro-1H-purine-2,6,8(3H)-trione [PMID 6094556, 8670112, 9091892, 12637268, 17301077, 19158351 and 2 more].
Reduced thioredoxin reacts with ADP.
Phosphoenol-pyruvic acid reacts with ADP, dADP, dGDP.
water reacts with ATP, GDP, GTP.
glycine reacts with 5-phospho-beta-D-ribosylamine.
10-formyltetrahydrofolic acid reacts with AICA ribonucleotide, N(1)-(5-phospho-D-ribosyl)glycinamide.
Each of 5'-xanthylic acid, 5-O-phosphono-alpha-D-ribofuranosyl diphosphate reacts with L-glutamine.
L-aspartic acid reacts with 5-amino-1-(5-phospho-D-ribosyl)imidazole-4-carboxylic acid, IMP.
L-glutamine reacts with N(2)-formyl-N(1)-(5-phospho-D-ribosyl)glycinamide.

Genes (85): ADA, ADCY1, ADCY10, ADCY2, ADCY3, ADCY4, ADCY5, ADCY6, ADCY7, ADCY8, ADCY9, ADK, ADSS1, ADSS2, ALLC, AMPD1, AMPD2, AMPD3, ATIC, CANT1, ENTPD1, ENTPD2, ENTPD3, ENTPD4, ENTPD5, ENTPD6, GART, GDA, GMPR, GMPR2, GMPS, GUCY1A1, GUCY1A2, GUCY1B1, GUCY1B2, GUCY2C, GUCY2D, GUCY2F, IMPDH1, IMPDH2, ITPA, NPR1, NPR2, NT5C, NT5C1B, NT5C2, NT5C3A, NT5E, NT5M, NUDT2, NUDT5, NUDT9, PAICS, PAPSS1, PAPSS2, PDE10A, PDE1A, PDE1B, PDE1C, PDE2A, PDE3A, PDE3B, PDE4A, PDE4B, PDE4C, PDE4D, PDE5A, PDE6A, PDE6B, PDE6C, PDE6D, PDE6G, PDE6H, PDE7A, PDE7B, PDE8A, PDE8B, PDE9A, PFAS, PKLR, PKM, PPAT, RRM1, RRM2, XDH
Small molecules (66): (-)-ureidoglycolic acid; 10-formyltetrahydrofolic acid; 2'-deoxyadenosine; 2'-deoxyadenosine 5'-monophosphate; 2'-deoxyguanosine; 2'-deoxyguanosine 5'-monophosphate; 2'-deoxyinosine; 2'-deoxyinosine-5'-monophosphate; 3',5'-cyclic AMP; 3',5'-cyclic GMP; 3'-phospho-5'-adenylyl sulfate; 5'-Phospho-ribosyl-N-formyl-glycinamidine; 5'-adenylyl sulfate; 5'-xanthylic acid; 5-O-phosphono-alpha-D-ribofuranosyl diphosphate; 5-amino-1-(5-phospho-D-ribosyl)imidazole-4-carboxylic acid; 5-amino-1-(5-phospho-beta-D-ribosyl)imidazole; 5-formamido-1-(5-phospho-D-ribosyl)imidazole-4-carboxamide; 5-phospho-beta-D-ribosylamine; 7,9-dihydro-1H-purine-2,6,8(3H)-trione; ADP; ADP-D-ribose; AICA ribonucleotide; ATP; Allantoic acid; D-Ribose 5-phosphate; GDP; GTP; IDP; IMP; ITP; L-Tetrahydro-folic acid; L-aspartic acid; L-glutamic acid; L-glutamine; N(1)-(5-phospho-D-ribosyl)glycinamide; N(2)-formyl-N(1)-(5-phospho-D-ribosyl)glycinamide; N(6)-(1,2-dicarboxyethyl)-AMP; Orthophosphate; P(1),P(4)-bis(5'-guanosyl) tetraphosphate; P(1),P(4)-bis(5'-xanthosyl) tetraphosphate; Phosphoenol-pyruvic acid; Pyruvic acid; Reduced thioredoxin; SAICAR; Sulfuric acid; XTP; Xanthine; adenosine; adenosine 5'-monophosphate; ammonia; dADP; dATP; dGDP; dGTP; dITP; glycine; guanine; guanosine; guanosine 5'-monophosphate; hydrogen peroxide; inosine; thioredoxin disulfide; urea; water; xanthosine

Pathway: Purine nucleotides and Nucleosides metabolism ( Purine nucleotides and Nucleosides metabolism )